Signaling
Mus musculus, MitoCarta3.0 (Rath et al. 2021, PMID:33174596)

Parent terms: is a MitoCarta3.0 mitochondrial proteome
Child terms with annotated genes: Calcium homeostasis (23); Immune response (6); cAMP-PKA signaling (6)

Members (8):
- Dele1 (DAP3 binding cell death enhancer 1): (inner membrane)
- Pink1 (PTEN induced putative kinase 1): (outer membrane)
- Sirt3 (sirtuin 3): (matrix)
- Mrs2 (MRS2 magnesium transporter): (inner membrane)
- Mul1 (mitochondrial ubiquitin ligase activator of NFKB 1): (outer membrane)
- Macrod1 (mono-ADP ribosylhydrolase 1): (matrix)
- Fundc2 (FUN14 domain containing 2): (outer membrane)
- Pptc7 (PTC7 protein phosphatase homolog): (matrix)

Members (4):
Bloc1s1, Lypla1, Mcrip2, Ociad2

Further genes annotated to more specific terms (35):
Acod1, Adcy10, Akap1, Akap10, C1qbp, Cstad, Efhd1, Ifi27, Letm1, Mavs, Mcu, Mcub, Micu1, Micu2, Micu3, Nlrx1, Pde2a, Ppif, Prkaca, Rhot1, Rhot2, Slc25a12, Slc25a13, Slc25a23, Slc25a24,
Slc25a25, Slc25a3, Slc25a31, Slc25a4, Slc25a5, Slc8b1, Smdt1, Sphkap, Vdac1, Vdac3
